A compound

Properties
Formula: C10H13NO3
Exact mass: 195.0895
Mol weight: 195.21

Reactions
this compound + Hydrogen peroxide <=> 3-Hydroxy-5-methyl-L-tyrosine + H2O (R10721, EC 1.11.2.5)
S-Adenosyl-L-methionine + L-Tyrosine <=> S-Adenosyl-L-homocysteine + this compound (R10964, EC 2.1.1.304)

This compound is 3-Methyl-L-tyrosine.
KEGG compound C20800

Cross-references
PubChem: 254741267
PDB-CCD: ZDJ[PDBj]
